Enzyme: phorbol-diester hydrolase
EC 3.1.1.51
Class: Hydrolases > Acting on ester bonds > Carboxylic-ester hydrolases
Systematic name: 12,13-diacylphorbate 12-acylhydrolase
Also called: diacylphorbate 12-hydrolase; diacylphorbate 12-hydrolase; phorbol-12,13-diester 12-ester hydrolase; PDEH

[Reaction]
  phorbol 12,13-dibutanoate + H2O = phorbol 13-butanoate + butanoate

[Reactions in KEGG]
  Phorbol 12,13-dibutanoate + H2O <=> Phorbol 13-butanoate + Butanoic acid (R04119)

[Substrates]
  phorbol 12,13-dibutanoate; H2O

[Products]
  phorbol 13-butanoate; butanoate

[Comment]
  Hydrolyses the 12-ester bond in a variety of 12,13-diacylphorbols (phorbol is a diterpenoid); this reaction inactivates the tumour promotor 12-O-tetradecanoylphorbol-13-acetate from croton oil.

[History]
  EC 3.1.1.51 created 1984

[References]
  Shoyab M et al. Isolation and characterization of an ester hydrolase active on phorbol diesters from murine liver. J Biol Chem 256:12529-34 (1981) PMID:6946062
